A compound

Properties:
- Formula: C6H11NO5
- Exact mass: 177.0637
- Mol weight: 177.1552

Reactions:
- Parapyruvate + Ammonia <=> this compound + H2O (R05077)

Pathways:
- C5-Branched dibasic acid metabolism (map00660)

The compound described above: 4-Hydroxy-4-methylglutamate
KEGG compound C06034

Cross-references:
- PubChem: 8306
- ChEBI: 20384
- 3DMET: B01957
- NIKKAJI: J2.369.635E
